Transport systems of one family in the Transporter Classification Database (α-Type Channels).

Effector domain protein of 363 aas with two domains, an N-terminal domain of 90 aas and 2 TMSs (residues 24 - 46 and 66 - 88) and the cyclic nucleotide binding domain of the larger C-terminal domain with three moderately hydrophobic peaks that could be TMSs. The N-terminal response domain is a chloride (Cl-) channel domain (Tak et al. 2023).
Example: Chloride channel protein domain, N-terminus of AOW71412.1 from Enterobacter cloacae
Substrates: chloride, anion
Protein: AOW71412.1 - hypothetical protein - Enterobacter cloacae - 3 TMS

SAVED domain-containing protein of 355 aas and 2 N-terminal TMSs. The SAVED domain is the cyclic nucleotide binding domain while the N-terminal domain is the chloride (Cl-) channel domain.
Example: SAVED domain protein of E. coli
Substrates: chloride
Protein: HBD4344348.1 - TPA: SAVED domain-containing protein - Escherichia coli - 3 TMS

SAVED domain-containing protein of 538 aas and 2 or 3 TMSs, the first two in the N-terminal domain (putative Cl- channel domain) and the C-terminal SAVED domain for binding cyclic nucleotide(s).
Example: SAVED domain protein of Nostoc sp. 'Peltigera membranacea cyanobiont' N6
Substrates: chloride
Protein: WP_104902267.1 - Length: - Nostoc sp.

SAVED domain-containing protein of 338 aas and 2 or 3 TMSs.
Example: SAVED domain protein of Brevibacillus agri
Substrates: chloride
Protein: WP_157797601.1 - SAVED domain-containing protein - Brevibacillus agri - 3 TMS

Uncharacterized protein of 314 aas and 2 - 4 TMSs, two N-terminal and two more possible TMSs in the C-terminal region of the protein.
Example: UP of Candidatus Heimdallarchaeota archaeon LC_3
Protein: OLS22187.1 - MAG: hypothetical protein HeimC3_31910 - Candidatus Heimdallarchaeota archaeon LC_3 - 4 TMS

SAVED domain-containing protein, BtCap14, of 369 aas and probably 4 N-terminal TMSs followed by a large SAVED hydrophilic domain. It has been shown to transport Cl-, and the channel is activated by cyclic GAMP (Kibby et al. 2023). See family description for more details.
Example: Bacteria Bacillota Cap14 of Bacillus thuringiensis
Substrates: chloride
Protein: WP_098368803.1 - SAVED domain-containing protein - Bacillus thuringiensis - 3 TMS

SAVED domain-containing protein of 333 aas and 3 or 4 TMSs in a 2 (N-terminal) + 1 or 2 TMSs (C-terninal).
Example: Bacteria Bacillota SAVED domain protein of Otoolea muris
Protein: WP_016300342.1 - SAVED domain-containing protein - Otoolea muris - 4 TMS

SAVED domain-containing protein of 649 aas and possibly 4 TMSs, 1 N-terminal and up to 3 TMSs near the C-terminus.
Example: Bacteria Myxococcota SAVED domain protein of Myxococcus sp. CA040A
Protein: WP_174489232.1 - SAVED domain-containing protein - Myxococcus sp. CA040A - 1 TMS

SAVED domain-containing protein of 539 aas and several TMSs.
Example: Bacteria Chloroflexota SVAED domain protein of Anaerolineae bacterium
Protein: MBN1876475.1 - MAG: SAVED domain-containing protein - Anaerolineae bacterium - 2 TMS

SAVED domain-containing protein of 370 aas and 2 N-terminal TMSs as well as up to 3 ceontral and C-terminal TMSs.
Example: Bacteria Pseudomonadota SAVAED protein of Pseudomonas citronellolis
Protein: WP_159458826.1 - SAVED domain-containing protein - Pseudomonas citronellolis - 3 TMS

SAVED domain-containing protein of 367 aas and 2 N-terminal TMSs plus up to 3 TMSs in the remainder of the protein.
Example: Bacteria Pseudomonadota SAVED-domain protein of Shewanella xiamenensis
Protein: WP_342171699.1 - SAVED domain-containing protein - Shewanella xiamenensis - 3 TMS

SAVED domain protein of 415 aas with one C-terminal TMS.
Example: Archaea Methanobacteriati, Methanobacteriota SAVED domain protein of Halobaculum roseum
Protein: QZY04265.1 - SAVED domain-containing protein (plasmid) - Halobaculum roseum - 1 TMS

SAVED domain protein of 343 aas with 2 N-terminal TMSs plus 2 subsequent TMSs at about residues 170 and 300.
Example: Archaea Methanobacteriati, Methanobacteriota SAVED domain protein of Methanosarcina mazei
Protein: QCR16160.1 - SAVED domain-containing protein - Methanosarcina mazei - 4 TMS

SAVED domain-containing protein (plasmid) of 430 aas with 2 N-terminal TMSs and one C-terminal TMS.
Example: Archaea Methanobacteriati, Methanobacteriota Saved domain protein of Haloplanus rubicundus
Protein: AXG08322.1 - SAVED domain-containing protein (plasmid) - Haloplanus rubicundus

SAVED domain protein of 405 aas and 2 N-terminal TMSs (residues 50 - 90) plus 3 C-terminal TMSs (residues 280 - 370)
Example: Archaea Methanobacteriati, Methanobacteriota SAVED domain protein of Halocatena marina
Protein: WP_248910494.1 - SAVED domain-containing protein - Halocatena marina

This is The Cyclic Oligonucleotide-based Antiphage Signaling System Cl- Channel Effector (CBASS-CCE) Family (TC 1.A.141).